# aceBAK

Organism: Escherichia coli K-12 MG1655
Source: RegulonDB 14.5
Location: 4215478-4220332, forward strand
Promoter sequences: the transcription start is the capital letter

Genes in order:
1. aceB (b4014): malate synthase A
2. aceA (b4015): isocitrate lyase
3. aceK (b4016): isocitrate dehydrogenase kinase/phosphatase

Transcription units:
- aceK, from promoter aceKp. Weak evidence, PMID 16862137.
- aceB, aceA, aceK, from promoter aceBp (sigma70), start -76 from aceB, sequence tatttttaattaaaatggaaattgtttttgattttgcattttaaatgagtagtcttagttGtgctgaacgaaaagagcaca; activated by Cra, IHF; repressed by IclR-pyruvate, CRP-cyclic-AMP, ArcA-phosphorylated. Strong evidence, PMID 3897222, 7033207, 31271063, 1447784, 8682810, 12492863, 21272324, 16415587, 11420439, 33417680, 17426033.
